Sialidase-1 (NEU1, UniProt Q99519)

Organism: Homo sapiens
EC: 3.2.1.18

Function:
Catalyzes the removal of sialic acid (N-acetylneuramic acid) moities from glycoproteins and glycolipids. To be active, it is strictly dependent on its presence in the multienzyme complex. Appears to have a preference for alpha 2-3 and alpha 2-6 sialyl linkage.

Reactions catalysed:
Glycoprotein + Glycolipid + Oligosaccharide => Sialic acid